Organism: Aliivibrio salmonicida (strain LFI1238) (Vibrio salmonicida (strain LFI1238))

Member: Cytochrome c-552, gene nrfA (VSAL_I1997), UniProt B6EH98, EC 1.7.2.2
  6 Fe(III)-[cytochrome c] + NH4(+) + 2 H2O = 6 Fe(II)-[cytochrome c] + nitrite + 8 H(+) [RHEA:13089]
  Cofactors: Ca(2+), heme c
  Location: Periplasm
  Evidence for the pathway: by sequence model

Pathway: nitrate reduction (assimilation) (nitrogen metabolism) in Aliivibrio salmonicida (strain LFI1238) (Vibrio salmonicida (strain LFI1238)).
